Tcap (MGI:MGI:1330233)
Organism: Mus musculus
Type: Gene Ontology causal activity model

Annotated activities:
- Tcap acts causally upstream of or within sarcomere organization [sequence orthology: PMID 9817758]
- Tcap has protein binding; input Myoz3 [physical interaction: PMID 11842093]